A biosynthetic gene cluster
Organism: sponge metagenome (NCBI taxon 1163772)
Biosynthetic class: NRPS, Type I; PKS, Trans-AT type I
Locus: JAAHTG010000029.1, positions 2626-89053
Annotation: completeness complete, quality questionable.

Genes, in cluster order
- mycH (6918 aa, - strand): polyketide synthase. role: scaffold biosynthesis; domain order PP-binding - PKS_KS(Trans-AT-KS) - Trans-AT_docking - PKS_DH2 - PKS_KR - PP-binding - ACP - PKS_KS(Trans-AT-KS) - PP-binding - Trans-AT_docking - PKS_DH2 - ACP - PKS_KS(Trans-AT-KS) - Trans-AT_docking - PKS_DH2 - PKS_KR - PKS_PP - PKS_KS(Trans-AT-KS) - Trans-AT_docking - PKS_PP - Condensation_LCL - AMP-binding - PCP - Thioesterase
- mycG (433 aa, - strand): mono-oxygenase. role: scaffold biosynthesis; domains FMO-like
- mycF (9241 aa, - strand): polyketide synthase. role: scaffold biosynthesis; domain order PKS_KS(Trans-AT-KS) - Trans-AT_docking - PP-binding - Condensation_LCL - AMP-binding - PCP - PKS_KS(Trans-AT-KS) - Trans-AT_docking - PKS_KR - PKS_PP - PKS_KS(Trans-AT-KS) - Trans-AT_docking - PKS_KR - cMT - ACP_beta - ACP - PKS_KS(Trans-AT-KS) - Trans-AT_docking - PKS_DH2 - PS - PKS_KR - PP-binding - PKS_KS(Trans-AT-KS) - Trans-AT_docking - PKS_KR - PP-binding - PKS_KS(Trans-AT-KS) - Trans-AT_docking - PKS_DH2
- mycE (269 aa, - strand): methyltransferase. role: tailoring; domain order oMT
- mycK2 (339 aa, - strand). predicted role: biosynthetic, additional; domains PhyH
- mycT (242 aa, - strand): di-oxygenase. predicted role: biosynthetic, additional; domains PhyH
- mycA (348 aa, - strand): methyltransferase. role: tailoring; domain order oMT
- mycK1 (345 aa, + strand). predicted role: biosynthetic, additional; domains PhyH
- mycJ (375 aa, - strand): mono-oxygenase. role: tailoring
- mycI (5815 aa, - strand): polyketide synthase. role: scaffold biosynthesis; domain order GNAT - PP-binding - PKS_KS(Trans-AT-KS) - Trans-AT_docking - PKS_KR - cMT - PP-binding - PKS_KS(Trans-AT-KS) - Trans-AT_docking - ECH - ACP_beta - ACP_beta - ACP_beta - PKS_KS(Trans-AT-KS) - Trans-AT_docking - PKS_KR - ACP
- mycB (452 aa, - strand): enoyl reductase. predicted role: biosynthetic, additional
- mycD (375 aa, + strand): acyltransferase. role: scaffold biosynthesis; domain order PKS_AT
- mycS (289 aa, + strand)
- mycR (553 aa, + strand): transporter. role: transport
- mycQ (346 aa, + strand)
- mycC (334 aa, - strand): acyltransferase. role: scaffold biosynthesis; domain order PKS_AT
- mycL (260 aa, - strand): enoyl-CoA hydratase. role: scaffold biosynthesis; domain order ECH
- mycP (421 aa, - strand): 3-hydroxy-3-methylglutaryl-CoA synthase. role: scaffold biosynthesis; domains Chal_sti_synt_N
- mycM (415 aa, - strand): ketosynthase. role: scaffold biosynthesis; domain order PKS_KS(Enediyne-KS)
- mycN (79 aa, - strand): acyl carrier protein. role: scaffold biosynthesis; domain order PP-binding

Assembly line
Module 1 on mycM (PKS trans at): ketosynthase
Module 2 on mycI (PKS trans at): ketosynthase - ketoreductase - methyltransferase - ACP - ACP
Module 3 on mycI (PKS trans at): ketosynthase - Enoyl-CoA dehydratase - ACP - ACP - ACP
Module 4 on mycI (PKS trans at): ketosynthase - ketoreductase - ACP
Module 5 on mycF (PKS trans at): ketosynthase - ACP
Module 6 on mycF (NRPS type1): condensation (LCL) - adenylation selecting glycine [Structure-based inference [PMID 32291345]]. inactive
Module 7 on mycF (PKS trans at): ketosynthase - ketoreductase - ACP
Module 8 on mycF (PKS trans at): ketosynthase - ketoreductase (stereochemistry B) - methyltransferase - ACP - ACP
Module 9 on mycF (PKS trans at): ketosynthase - dehydratase - ketoreductase (stereochemistry B) - Pyran synthase - ACP
Module 10 on mycH (PKS trans at): ketosynthase - ketoreductase - ACP
Module 11 on mycH (PKS trans at): ketosynthase
Module 12 on mycH (PKS trans at): ketosynthase - dehydratase - ketoreductase (stereochemistry B) - ACP - ACP - ACP
Module 13 on mycH (PKS trans at): ketosynthase - dehydratase - ACP
Module 14 on mycH (PKS trans at): ketosynthase - dehydratase - ketoreductase (stereochemistry B) - ACP
Module 15 on mycH (PKS trans at): ketosynthase - ACP
Module 16 on mycH (NRPS type1): condensation (LCL) - adenylation selecting arginine [Sequence-based prediction]. inactive

References: doi:10.1073/pnas.1919245117, PMID 32291345

This cluster makes mycalamide A (MIBiG BGC0002055).

Compounds
- mycalamide A: C24H41NO10, 503.2730 Da; SMILES C=C1C[C@](OC)([C@H](O)C(=O)NC2OCO[C@H]3[C@@H]2O[C@H](CC(O)CO)C(C)(C)[C@@H]3OC)O[C@H](C)[C@@H]1C; bioactivity: cytotoxic; structure evidence: NMR; database ids pubchem:10345974, npatlas:NPA028635